A drug group

## Class
Metabolizing enzyme inhibitor

Name of this drug group: CYP1A2 inhibitor
KEGG drug group DG01634

## Members
D00318  Famotidine (JP19/USP/INN)  <JP/US>
Ticlopidine
D08594  Ticlopidine (INN)
D01028  Ticlopidine hydrochloride (JP19/USP)  <JP>
Mibefradil
D08217  Mibefradil (INN)
D05024  Mibefradil dihydrochloride (USAN)
Ciprofloxacin
D00186  Ciprofloxacin (JP19/USP/INN)  <JP/US>
D02216  Ciprofloxacin hydrochloride (USP); Ciprofloxacin hydrochloride hydrate (JP19)  <JP/US>
D07702  Ciprofloxacin lactate
D10822  Ciprofloxacin hydrate (JAN)
Enoxacin
D00310  Enoxacin (USAN/INN)
D05461  Enoxacin hydrate (JP19)
Norfloxacin
D00210  Norfloxacin (JP19/USP/INN)  <JP>
D08287  Norfloxacin nicotinate
Pazufloxacin
D01153  Pazufloxacin (JAN/INN)
D05382  Pazufloxacin mesilate (JP19)  <JP>
Pipemidic acid
D08379  Pipemidic acid (INN)
D01531  Pipemidic acid hydrate (JP19)
D09996  Vemurafenib (JAN/USAN/INN)  <JP/US>
D00960  Anastrozole (JP19/USP/INN)  <JP/US>
D02748  Peginterferon alfa-2b (USAN/INN); Peginterferon alfa-2b (genetical recombination) (JAN)
D11970  Ritlecitinib tosylate (USAN); Ritlecitinib tosilate (JAN)  <JP/US>
Allopurinol
D00224  Allopurinol (JP19/USP/INN)  <JP/US>
D07564  Allopurinol sodium  <US>
D05928  Stiripentol (JAN/USAN/INN)  <JP/US>
Fluvoxamine
D07984  Fluvoxamine (INN)
D00824  Fluvoxamine maleate (JP19/USP)  <JP/US>
D00131  Disulfiram (JP19/USP/INN)  <JP/US>
Phenylpropanolamine
D08368  Phenylpropanolamine (INN)
D01224  Phenylpropanolamine hydrochloride (JAN/USP)
D05466  Phenylpropanolamine polistirex (USAN)
Methylthioninium chloride
C00220  Methylene blue
D02312  Methylene blue (USP)  <US>
D10537  Methylthioninium chloride hydrate (JAN)  <JP>
D00707  Fomepizole (JAN/USAN/INN)  <JP/US>
D03669  Deferasirox (JAN/USAN/INN)  <JP/US>
